Participants:
- (6E)-8-hydroxygeraniol: CHEBI:64235; formula C10H18O2, charge 0; SMILES C/C(=C\CC/C(C)=C/CO)CO
- NADP(+) [NADP(3−)]: CHEBI:58349; formula C21H25N7O17P3, charge -3; SMILES NC(=O)c1ccc[n+]([C@@H]2O[C@H](COP(=O)([O-])OP(=O)([O-])OC[C@H]3O[C@@H](n4cnc5c(N)ncnc54)[C@H](OP(=O)([O-])[O-])[C@@H]3O)[C@@H](O)[C@H]2O)c1
- (6E)-8-hydroxygeranial: CHEBI:64238; formula C10H16O2, charge 0; SMILES C/C(=C\CC/C(C)=C/C=O)CO
- NADPH [NADPH(4−)]: CHEBI:57783; formula C21H26N7O17P3, charge -4; SMILES NC(=O)C1=CN([C@@H]2O[C@H](COP(=O)([O-])OP(=O)([O-])OC[C@H]3O[C@@H](n4cnc5c(N)ncnc54)[C@H](OP(=O)([O-])[O-])[C@@H]3O)[C@@H](O)[C@H]2O)C=CC1
- H(+) [hydron]: CHEBI:15378; formula H, charge 1; SMILES [H+]
Reaction SMILES (left to right): C/C(=C\CC/C(C)=C/CO)CO.NC(=O)C1=CC=C[N+]([C@@H]2O[C@H](COP(=O)([O-])OP(=O)([O-])OC[C@H]3O[C@@H](N4C=NC5=C4N=CN=C5N)[C@H](OP(=O)([O-])[O-])[C@@H]3O)[C@@H](O)[C@H]2O)=C1>>C/C(=C\CC/C(C)=C/C=O)CO.NC(=O)C1=CN([C@@H]2O[C@H](COP(=O)([O-])OP(=O)([O-])OC[C@H]3O[C@@H](N4C=NC5=C4N=CN=C5N)[C@H](OP(=O)([O-])[O-])[C@@H]3O)[C@@H](O)[C@H]2O)C=CC1.[H+]
Status: approved, chemically balanced.

Literature: PMID:1864846, PMID:7726550

These participants make up RHEA:32607: (6E)-8-hydroxygeraniol + NADP(+) = (6E)-8-hydroxygeranial + NADPH + H(+)
Gene Ontology function: GO:0102967 10-hydroxygeraniol oxidoreductase activity
Cross-references: KEGG R09926; MetaCyc RXN-9367
Comment: Published in: "Characterization and cloning of 10-hydroxygeraniol oxidoreductase." Teoh K.H., Gorman E.B., McKnight T.D. (In) Proceedings of Plant Biology '2000: The annual meeting of the American Society of Plant Physiologists, pp.abstract#272:0-0, San Diego (2000). RHEA:32607 part of RHEA:32659.
